# MGluR
Type: protein family
Organism: Homo sapiens
Identifier: SIGNOR-PF55
Members: GRM8, GRM6, GRM5, GRM1, GRM2, GRM7, GRM3, GRM4

Targets:
MGluR (protein family) up-regulates Excitatory_synaptic_transmission (phenotype) (indirect). PMID 24564659
MGluR (protein family) up-regulates the activity of GNAS by binding. PMID 20055706
MGluR (protein family) up-regulates the quantity of calcium(2+) (small molecule) by relocalization. PMID 29953871